Tetradecanoylphorbol Acetate (part 5 of 18)
Homo sapiens, Comparative Toxicogenomics Database, MeSH D013755

- [Dactinomycin co-treated with Ionomycin co-treated with Tetradecanoylphorbol Acetate] results in decreased expression of IFNG mRNA (PMID 29594315)
- [Dapsone co-treated with Ionomycin co-treated with Tetradecanoylphorbol Acetate] results in decreased expression of IFNG mRNA (PMID 29594315)
- [dibenzo(a,i)pyrene co-treated with Ionomycin co-treated with Tetradecanoylphorbol Acetate] results in decreased expression of IFNG mRNA (PMID 29594315)
- [Dibutyl Phthalate co-treated with Ionomycin co-treated with Tetradecanoylphorbol Acetate] results in decreased expression of IFNG mRNA (PMID 29594315)
- [Dichloroacetic Acid co-treated with Tetradecanoylphorbol Acetate co-treated with Ionomycin] results in increased expression of IFNG mRNA (PMID 26343699)
- [Digoxin co-treated with Ionomycin co-treated with Tetradecanoylphorbol Acetate] results in decreased expression of IFNG mRNA (PMID 29594315)
- [Dimethyl Sulfoxide co-treated with Ionomycin co-treated with Tetradecanoylphorbol Acetate] results in increased expression of IFNG mRNA (PMID 29594315)
- [FR 167653 co-treated with Ionomycin co-treated with Tetradecanoylphorbol Acetate] results in decreased expression of IFNG mRNA (PMID 29594315)
- [Histamine co-treated with Ionomycin co-treated with Tetradecanoylphorbol Acetate] results in increased expression of IFNG mRNA (PMID 29594315)
- [Hydrocortisone co-treated with Ionomycin co-treated with Tetradecanoylphorbol Acetate] results in increased expression of IFNG mRNA (PMID 29594315)
- [Hydrogen Peroxide co-treated with Ionomycin co-treated with Tetradecanoylphorbol Acetate] results in decreased expression of IFNG mRNA (PMID 29594315)
- [Ionomycin co-treated with Tetradecanoylphorbol Acetate] results in increased activity of IFNG promoter (PMID 21569788)
- [Ionomycin co-treated with Tetradecanoylphorbol Acetate] results in increased expression of IFNG protein (PMID 25073960)
- [Ionomycin co-treated with Tetradecanoylphorbol Acetate] results in increased secretion of IFNG protein (PMID 17685462)
- [lead acetate co-treated with Ionomycin co-treated with Tetradecanoylphorbol Acetate] results in decreased expression of IFNG mRNA (PMID 29594315)
- [Lipopolysaccharides co-treated with Tetradecanoylphorbol Acetate] results in increased expression of IFNG protein (PMID 17051331)
- [Lithium Carbonate co-treated with Ionomycin co-treated with Tetradecanoylphorbol Acetate] results in increased expression of IFNG mRNA (PMID 29594315)
- [Mercuric Chloride co-treated with Ionomycin co-treated with Tetradecanoylphorbol Acetate] results in increased expression of IFNG mRNA (PMID 29594315)
- [Methotrexate co-treated with Ionomycin co-treated with Tetradecanoylphorbol Acetate] results in increased expression of IFNG mRNA (PMID 29594315)
- [Minocycline co-treated with Ionomycin co-treated with Tetradecanoylphorbol Acetate] results in decreased expression of IFNG mRNA (PMID 29594315)
- monocyte locomotion inhibitory factor inhibits the reaction [Tetradecanoylphorbol Acetate results in increased secretion of IFNG protein] (PMID 16374615)
- [Mycophenolic Acid co-treated with Ionomycin co-treated with Tetradecanoylphorbol Acetate] results in increased expression of IFNG mRNA (PMID 29594315)
- [Niacinamide co-treated with Ionomycin co-treated with Tetradecanoylphorbol Acetate] results in increased expression of IFNG mRNA (PMID 29594315)
- nickel chloride inhibits the reaction [[Ionomycin co-treated with Tetradecanoylphorbol Acetate] results in increased activity of IFNG promoter] (PMID 21569788)
- [nickel sulfate co-treated with Ionomycin co-treated with Tetradecanoylphorbol Acetate] results in decreased expression of IFNG mRNA (PMID 29594315)
- [Nitrofurazone co-treated with Ionomycin co-treated with Tetradecanoylphorbol Acetate] results in increased expression of IFNG mRNA (PMID 29594315)
- [Pentamidine co-treated with Ionomycin co-treated with Tetradecanoylphorbol Acetate] results in decreased expression of IFNG mRNA (PMID 29594315)
- Resveratrol inhibits the reaction [[Tetradecanoylphorbol Acetate co-treated with Ionomycin] results in increased expression of IFNG protein] (PMID 16154495)
- [Ribavirin co-treated with Ionomycin co-treated with Tetradecanoylphorbol Acetate] results in increased expression of IFNG mRNA (PMID 29594315)
- sodium bichromate inhibits the reaction [[Ionomycin co-treated with Tetradecanoylphorbol Acetate] results in increased secretion of IFNG protein] (PMID 17685462)
- Spironolactone inhibits the reaction [[Tetradecanoylphorbol Acetate co-treated with Lipopolysaccharides] results in increased expression of IFNG protein] (PMID 17051331)
- [Sulfasalazine co-treated with Ionomycin co-treated with Tetradecanoylphorbol Acetate] results in decreased expression of IFNG mRNA (PMID 29594315)
- Sulfasalazine inhibits the reaction [[Tetradecanoylphorbol Acetate co-treated with Lipopolysaccharides] results in increased expression of IFNG protein] (PMID 17051331)
- [Tacrolimus co-treated with Ionomycin co-treated with Tetradecanoylphorbol Acetate] results in decreased expression of IFNG mRNA (PMID 29594315)
- Tacrolimus inhibits the reaction [[Tetradecanoylphorbol Acetate co-treated with Calcimycin] results in increased expression of IFNG protein] (PMID 1371491)
- Tacrolimus inhibits the reaction [Tetradecanoylphorbol Acetate results in increased expression of IFNG mRNA] (PMID 24603311)
- [Tetradecanoylphorbol Acetate co-treated with Calcimycin] results in increased expression of IFNG protein (PMID 1371491)
- [Tetradecanoylphorbol Acetate co-treated with Ionomycin] results in increased expression of IFNG mRNA (PMID 12812920, 17475810)
- [Tetradecanoylphorbol Acetate co-treated with Ionomycin] results in increased expression of IFNG protein (PMID 12812920, 15358692, 16154495)
- [Tetradecanoylphorbol Acetate co-treated with Ionomycin] results in increased secretion of IFNG protein (PMID 15379866)
- Tetradecanoylphorbol Acetate inhibits the reaction [IFNG protein promotes the reaction [Decitabine results in increased expression of PLA2G2A protein]] (PMID 18953428)
- [Trichloroacetic Acid co-treated with Tetradecanoylphorbol Acetate co-treated with Ionomycin] results in increased expression of IFNG mRNA (PMID 26343699)
- [Trichloroethylene co-treated with Tetradecanoylphorbol Acetate co-treated with Ionomycin] results in increased expression of IFNG mRNA (PMID 26343699)
- [triethanolamine co-treated with Ionomycin co-treated with Tetradecanoylphorbol Acetate] results in decreased expression of IFNG mRNA (PMID 29594315)
- [Vehicle Emissions co-treated with Ionomycin co-treated with Tetradecanoylphorbol Acetate] results in increased expression of IFNG mRNA (PMID 29594315)
- Zinc deficiency affects the reaction [[Tetradecanoylphorbol Acetate co-treated with Ionomycin] results in increased expression of IFNG mRNA] (PMID 12812920)
- pyrrolidine dithiocarbamic acid inhibits the reaction [[Tetradecanoylphorbol Acetate co-treated with Ionomycin] results in increased expression of IFNGR2 mRNA] (PMID 15477007)
- [Tetradecanoylphorbol Acetate co-treated with Ionomycin] results in increased expression of IFNGR2 mRNA (PMID 15477007)
- [Zinc co-treated with Tetradecanoylphorbol Acetate] affects the expression of IGFBP5 mRNA (PMID 16979875)
- [Zinc co-treated with Tetradecanoylphorbol Acetate] affects the expression of IGFBP7 mRNA (PMID 16979875)
- [Zinc co-treated with Tetradecanoylphorbol Acetate] affects the expression of IGLL1 mRNA (PMID 16979875)
- 3,3',4,5'-tetrahydroxystilbene inhibits the reaction [Tetradecanoylphorbol Acetate results in increased activity of IKBKB protein] (PMID 20584749)
- Dithiothreitol inhibits the reaction [3,3',4,5'-tetrahydroxystilbene inhibits the reaction [Tetradecanoylphorbol Acetate results in increased activity of IKBKB protein]] (PMID 20584749)
- Estradiol inhibits the reaction [Tetradecanoylphorbol Acetate results in increased phosphorylation of IKBKB protein] (PMID 26220752)
- Fulvestrant promotes the reaction [Tetradecanoylphorbol Acetate results in increased phosphorylation of IKBKB protein] (PMID 26220752)
- shogaol analog inhibits the reaction [Tetradecanoylphorbol Acetate results in increased phosphorylation of and results in increased expression of IKBKB protein] (PMID 23899529)
- Tetradecanoylphorbol Acetate results in increased phosphorylation of and results in increased expression of IKBKB protein (PMID 23899529)
- capsiate analog inhibits the reaction [[Tetradecanoylphorbol Acetate co-treated with Plant Preparations] results in increased activity of IKBKG protein] (PMID 12115659)
- [Tetradecanoylphorbol Acetate co-treated with Plant Preparations] results in increased activity of IKBKG protein (PMID 12115659)
- 4'-hydroxydiclofenac affects the reaction [[Ionomycin co-treated with Tetradecanoylphorbol Acetate] results in increased secretion of IL10 protein] (PMID 29777833)
- Acetaminophen affects the reaction [[Ionomycin co-treated with Tetradecanoylphorbol Acetate] results in increased secretion of IL10 protein] (PMID 29777833)
- bisphenol A affects the reaction [[Ionomycin co-treated with Tetradecanoylphorbol Acetate] results in increased secretion of IL10 protein] (PMID 29777833)
- [bisphenol A co-treated with Tetradecanoylphorbol Acetate] results in decreased expression of IL10 mRNA (PMID 25128825)
- [bisphenol A co-treated with Tetradecanoylphorbol Acetate] results in decreased expression of IL10 protein (PMID 25128825)
- catechol inhibits the reaction [[Tetradecanoylphorbol Acetate co-treated with Ionomycin] results in increased expression of IL10 protein] (PMID 17572062)
- Clenbuterol inhibits the reaction [Tetradecanoylphorbol Acetate results in increased expression of IL10 protein] (PMID 15502056)
- Dobutamine inhibits the reaction [Tetradecanoylphorbol Acetate results in increased expression of IL10 protein] (PMID 15502056)
- Fulvestrant inhibits the reaction [[bisphenol A co-treated with Tetradecanoylphorbol Acetate] results in decreased expression of IL10 protein] (PMID 25128825)
- Hydrocortisone affects the reaction [[Ionomycin co-treated with Tetradecanoylphorbol Acetate] results in increased secretion of IL10 protein] (PMID 29777833)
- hydroquinone inhibits the reaction [[Tetradecanoylphorbol Acetate co-treated with Ionomycin] results in increased expression of IL10 protein] (PMID 17572062)
- hydroxyhydroquinone inhibits the reaction [[Tetradecanoylphorbol Acetate co-treated with Ionomycin] results in increased expression of IL10 protein] (PMID 17572062)
- [Ionomycin co-treated with Tetradecanoylphorbol Acetate] results in increased secretion of IL10 protein (PMID 17685462, 29777833)
- [Lipopolysaccharides co-treated with Tetradecanoylphorbol Acetate] results in increased expression of IL10 protein (PMID 17051331)
- monocyte locomotion inhibitory factor promotes the reaction [Tetradecanoylphorbol Acetate results in increased secretion of IL10 protein] (PMID 16374615)
- quinone inhibits the reaction [[Tetradecanoylphorbol Acetate co-treated with Ionomycin] results in increased expression of IL10 protein] (PMID 17572062)
- sodium bichromate inhibits the reaction [[Ionomycin co-treated with Tetradecanoylphorbol Acetate] results in increased secretion of IL10 protein] (PMID 17685462)
- Spironolactone inhibits the reaction [[Tetradecanoylphorbol Acetate co-treated with Lipopolysaccharides] results in increased expression of IL10 protein] (PMID 17051331)
- Sulfasalazine inhibits the reaction [[Tetradecanoylphorbol Acetate co-treated with Lipopolysaccharides] results in increased expression of IL10 protein] (PMID 17051331)
- [Tetradecanoylphorbol Acetate co-treated with Ionomycin] results in increased expression of IL10 protein (PMID 17572062)
- bisindolylmaleimide I inhibits the reaction [Tetradecanoylphorbol Acetate results in increased expression of IL11 mRNA] (PMID 22138297)
- Ro 31-8220 inhibits the reaction [Tetradecanoylphorbol Acetate results in increased expression of IL11 mRNA] (PMID 22138297)
- Tetradecanoylphorbol Acetate inhibits the reaction [lipopolysaccharide, E coli O55-B5 results in increased secretion of IL12B protein] (PMID 36416909)
- fulvic acid inhibits the reaction [[Tetradecanoylphorbol Acetate co-treated with Calcimycin] results in increased expression of IL12RB1 mRNA] (PMID 21331654)
- [Tetradecanoylphorbol Acetate co-treated with Calcimycin] results in increased expression of IL12RB1 mRNA (PMID 21331654)
- [Zinc co-treated with Tetradecanoylphorbol Acetate] affects the expression of IL12RB2 mRNA (PMID 16979875)
- [Calcitriol co-treated with Tetradecanoylphorbol Acetate co-treated with Lipopolysaccharides co-treated with IL13 protein] affects the phosphorylation of STAT6 protein (PMID 26091108)
- [Calcitriol co-treated with Tetradecanoylphorbol Acetate co-treated with Lipopolysaccharides co-treated with IL13 protein co-treated with IL4 protein] affects the phosphorylation of STAT6 protein (PMID 26091108)
- [Calcitriol co-treated with Tetradecanoylphorbol Acetate co-treated with Lipopolysaccharides co-treated with IL13 protein co-treated with Nanotubes, Carbon] affects the phosphorylation of STAT6 protein (PMID 26091108)
- [Calcitriol co-treated with Tetradecanoylphorbol Acetate co-treated with Lipopolysaccharides co-treated with IL13 protein co-treated with Nanotubes, Carbon co-treated with IL4 protein] affects the phosphorylation of STAT6 protein (PMID 26091108)
- fulvic acid inhibits the reaction [[Tetradecanoylphorbol Acetate co-treated with Calcimycin] results in increased expression of IL13 mRNA] (PMID 21331654)
- IL13 protein inhibits the reaction [[Calcitriol co-treated with Tetradecanoylphorbol Acetate co-treated with Lipopolysaccharides co-treated with Nanotubes, Carbon] affects the secretion of IL1B protein] (PMID 26091108)
- [Tetradecanoylphorbol Acetate co-treated with Calcimycin] results in increased expression of IL13 mRNA (PMID 21331654)
- fulvic acid inhibits the reaction [[Tetradecanoylphorbol Acetate co-treated with Calcimycin] results in increased expression of IL13RA1 mRNA] (PMID 21331654)
- [Tetradecanoylphorbol Acetate co-treated with Calcimycin] results in increased expression of IL13RA1 mRNA (PMID 21331654)
- [Trinitrobenzenesulfonic Acid results in increased susceptibility to [Ionomycin co-treated with Tetradecanoylphorbol Acetate]] which results in increased expression of IL17A protein (PMID 27783946)
- [Calcimycin co-treated with Tetradecanoylphorbol Acetate] results in increased expression of IL18R1 protein (PMID 14994387)
- [Lipopolysaccharides co-treated with Tetradecanoylphorbol Acetate] results in increased expression of IL1A mRNA (PMID 9122163)
- SOD2 protein promotes the reaction [Tetradecanoylphorbol Acetate results in increased expression of IL1A mRNA] (PMID 21045076)
- Tetradecanoylphorbol Acetate inhibits the reaction [SOD2 protein results in decreased expression of IL1A mRNA] (PMID 8702551)
- Arsenic Trioxide inhibits the reaction [Tetradecanoylphorbol Acetate results in increased secretion of IL1B protein] (PMID 23253724)
- bafilomycin A1 inhibits the reaction [[Tetradecanoylphorbol Acetate co-treated with aluminum sulfate] results in increased secretion of IL1B protein] (PMID 24158569)
- [Calcimycin co-treated with Tetradecanoylphorbol Acetate] results in increased expression of IL1B mRNA (PMID 21515303)
- [Calcitriol co-treated with Tetradecanoylphorbol Acetate co-treated with Lipopolysaccharides co-treated with Nanotubes, Carbon] affects the expression of IL1B mRNA (PMID 26091108)
- [Calcitriol co-treated with Tetradecanoylphorbol Acetate co-treated with Lipopolysaccharides co-treated with Nanotubes, Carbon] affects the expression of IL1B protein (PMID 26091108)
- [Calcitriol co-treated with Tetradecanoylphorbol Acetate co-treated with Lipopolysaccharides co-treated with Nanotubes, Carbon] affects the secretion of IL1B protein (PMID 26091108)
- chrysin inhibits the reaction [[Calcimycin co-treated with Tetradecanoylphorbol Acetate] results in increased expression of IL1B mRNA] (PMID 21515303)
- cinnamaldehyde inhibits the reaction [[Lipopolysaccharides co-treated with Tetradecanoylphorbol Acetate] results in increased secretion of IL1B protein] (PMID 21807015)
- Cytochalasin D inhibits the reaction [[Tetradecanoylphorbol Acetate co-treated with aluminum sulfate] results in increased secretion of IL1B protein] (PMID 24158569)
- Dexamethasone inhibits the reaction [[Tetradecanoylphorbol Acetate co-treated with Calcimycin] results in increased expression of IL1B protein] (PMID 24131540)
- Eugenol inhibits the reaction [[Lipopolysaccharides co-treated with Tetradecanoylphorbol Acetate] results in increased secretion of IL1B protein] (PMID 21807015)
- fisetin inhibits the reaction [[Tetradecanoylphorbol Acetate co-treated with Calcimycin] results in increased expression of IL1B mRNA] (PMID 18958421)
- fisetin inhibits the reaction [[Tetradecanoylphorbol Acetate co-treated with Calcimycin] results in increased secretion of IL1B protein] (PMID 18958421)
- galangin inhibits the reaction [[Tetradecanoylphorbol Acetate co-treated with Calcimycin] results in increased expression of IL1B mRNA] (PMID 23535185)
- geraniol inhibits the reaction [[Tetradecanoylphorbol Acetate co-treated with Calcimycin] results in increased expression of and results in increased secretion of IL1B protein] (PMID 30254419)
- geraniol inhibits the reaction [[Tetradecanoylphorbol Acetate co-treated with Calcimycin] results in increased expression of IL1B mRNA] (PMID 30254419)
- [Graphite analog co-treated with Tetradecanoylphorbol Acetate] affects the expression of IL1B mRNA (PMID 25446327)
- IL4 protein inhibits the reaction [[Calcitriol co-treated with Tetradecanoylphorbol Acetate co-treated with Lipopolysaccharides co-treated with Nanotubes, Carbon] affects the secretion of IL1B protein] (PMID 26091108)
- [Ionomycin co-treated with Tetradecanoylphorbol Acetate] results in increased secretion of IL1B protein (PMID 17685462)
- [lipopolysaccharide, Escherichia coli O111 B4 co-treated with Tetradecanoylphorbol Acetate] results in increased secretion of IL1B protein (PMID 23680697)
- [Lipopolysaccharides co-treated with Tetradecanoylphorbol Acetate] results in increased expression of IL1B mRNA (PMID 9122163)
- [Lipopolysaccharides co-treated with Tetradecanoylphorbol Acetate] results in increased secretion of IL1B protein (PMID 21807015)
- MitoTEMPO inhibits the reaction [[Tetradecanoylphorbol Acetate co-treated with Adenosine Triphosphate] results in increased secretion of IL1B protein] (PMID 24158569)
- MitoTEMPO inhibits the reaction [[Tetradecanoylphorbol Acetate co-treated with nickel chloride] results in increased secretion of IL1B protein] (PMID 24158569)
- monocyte locomotion inhibitory factor inhibits the reaction [Tetradecanoylphorbol Acetate results in increased secretion of IL1B protein] (PMID 16374615)
- naringin inhibits the reaction [[Tetradecanoylphorbol Acetate co-treated with Calcimycin] results in increased expression of IL1B mRNA] (PMID 24131540)
- naringin inhibits the reaction [[Tetradecanoylphorbol Acetate co-treated with Calcimycin] results in increased expression of IL1B protein] (PMID 24131540)
- NFKBIA protein inhibits the reaction [Tetradecanoylphorbol Acetate results in increased expression of IL1B protein] (PMID 10072544)
- [Nigericin co-treated with Tetradecanoylphorbol Acetate] results in increased expression of IL1B protein (PMID 23430110)
- Plant Preparations inhibits the reaction [[Tetradecanoylphorbol Acetate co-treated with Calcimycin] results in increased expression of IL1B mRNA] (PMID 24131540)
- Plant Preparations inhibits the reaction [[Tetradecanoylphorbol Acetate co-treated with Calcimycin] results in increased expression of IL1B protein] (PMID 24131540)
- pyrazolanthrone inhibits the reaction [[Tetradecanoylphorbol Acetate co-treated with Calcimycin] results in increased expression of IL1B mRNA] (PMID 23535185)
- pyrrolidine dithiocarbamic acid inhibits the reaction [[Tetradecanoylphorbol Acetate co-treated with Calcimycin] results in increased expression of IL1B mRNA] (PMID 23535185)
- Quercetin inhibits the reaction [[Tetradecanoylphorbol Acetate co-treated with Calcimycin] results in increased expression of IL1B mRNA] (PMID 17588137, 18958421)
- Quercetin inhibits the reaction [[Tetradecanoylphorbol Acetate co-treated with Calcimycin] results in increased secretion of IL1B protein] (PMID 17588137, 18958421)
- Rutin inhibits the reaction [[Tetradecanoylphorbol Acetate co-treated with Calcimycin] results in increased expression of IL1B mRNA] (PMID 18958421)
- Rutin inhibits the reaction [[Tetradecanoylphorbol Acetate co-treated with Calcimycin] results in increased secretion of IL1B protein] (PMID 18958421)
- SB 203580 inhibits the reaction [[Tetradecanoylphorbol Acetate co-treated with Calcimycin] results in increased expression of IL1B mRNA] (PMID 23535185)
- sodium bichromate inhibits the reaction [[Ionomycin co-treated with Tetradecanoylphorbol Acetate] results in increased secretion of IL1B protein] (PMID 17685462)
- Sodium inhibits the reaction [[Tetradecanoylphorbol Acetate co-treated with aluminum sulfate] results in increased secretion of IL1B protein] (PMID 24158569)
- Sodium inhibits the reaction [[Tetradecanoylphorbol Acetate co-treated with nickel chloride] results in increased secretion of IL1B protein] (PMID 24158569)
- [Soot co-treated with Tetradecanoylphorbol Acetate] results in increased secretion of IL1B protein (PMID 39611946)
- [Tetradecanoylphorbol Acetate co-treated with Adenosine Triphosphate] results in increased secretion of IL1B protein (PMID 24158569)
- [Tetradecanoylphorbol Acetate co-treated with aluminum sulfate] results in increased secretion of IL1B protein (PMID 24158569)
- [Tetradecanoylphorbol Acetate co-treated with Calcimycin] results in increased expression of and results in increased secretion of IL1B protein (PMID 30254419)
- [Tetradecanoylphorbol Acetate co-treated with Calcimycin] results in increased expression of IL1B mRNA (PMID 17588137, 18958421, 22322153)
- [Tetradecanoylphorbol Acetate co-treated with Calcimycin] results in increased expression of IL1B protein (PMID 24131540)
- [Tetradecanoylphorbol Acetate co-treated with Calcimycin] results in increased secretion of IL1B protein (PMID 17588137, 18958421)
- [Tetradecanoylphorbol Acetate co-treated with Dinitrochlorobenzene] results in increased expression of and results in increased secretion of IL1B protein (PMID 24964617)
- [Tetradecanoylphorbol Acetate co-treated with Ionomycin] results in increased expression of IL1B protein (PMID 17572062)
- [Tetradecanoylphorbol Acetate co-treated with nickel chloride] results in increased secretion of IL1B protein (PMID 24158569)
- [Tetradecanoylphorbol Acetate co-treated with nickel sulfate] results in increased expression of and results in increased secretion of IL1B protein (PMID 24964617)
- [Tetradecanoylphorbol Acetate co-treated with Poly dA-dT] results in increased secretion of IL1B protein (PMID 24158569)
- [Tetradecanoylphorbol Acetate co-treated with Potassium Dichromate] results in increased expression of and results in increased secretion of IL1B protein (PMID 24964617)
- [Tetradecanoylphorbol Acetate co-treated with Toluene 2,4-Diisocyanate] results in increased expression of and results in increased secretion of IL1B protein (PMID 24964617)
- Tetradecanoylphorbol Acetate results in increased expression of and results in increased secretion of IL1B protein (PMID 21035309)
- Triclosan inhibits the reaction [[Tetradecanoylphorbol Acetate co-treated with TNF protein] results in increased expression of IL1B protein] (PMID 9584910)
- tyrosyl-valyl-alanyl-aspartic acid fluoromethyl ketone inhibits the reaction [[Tetradecanoylphorbol Acetate co-treated with nickel chloride] results in increased secretion of IL1B protein] (PMID 24158569)
- [Vitallium analog co-treated with Tetradecanoylphorbol Acetate] results in increased secretion of IL1B protein (PMID 23680697)
- Zinc deficiency promotes the reaction [Tetradecanoylphorbol Acetate results in increased expression of IL1B protein] (PMID 12812920)
- Zinc inhibits the reaction [Tetradecanoylphorbol Acetate results in increased expression of and results in increased secretion of IL1B protein] (PMID 21035309)
- SOD2 protein promotes the reaction [Tetradecanoylphorbol Acetate results in increased expression of IL1R1 mRNA] (PMID 21045076)
- SOD2 protein promotes the reaction [Tetradecanoylphorbol Acetate results in increased expression of IL1R2 mRNA] (PMID 21045076)
- [Zinc co-treated with Tetradecanoylphorbol Acetate] affects the expression of IL1RAP mRNA (PMID 16979875)
- [Zinc co-treated with Tetradecanoylphorbol Acetate] affects the expression of IL1RAPL2 mRNA (PMID 16979875)
- NFKBIA protein inhibits the reaction [Tetradecanoylphorbol Acetate results in increased expression of IL1RN protein] (PMID 10072544)
- 2-(2-amino-3-methoxyphenyl)-4H-1-benzopyran-4-one inhibits the reaction [norcantharidin inhibits the reaction [[Ionomycin co-treated with Tetradecanoylphorbol Acetate] results in increased secretion of IL2 protein]] (PMID 21075198)
- [2-anthramine co-treated with Ionomycin co-treated with Tetradecanoylphorbol Acetate] results in decreased expression of IL2 mRNA (PMID 29594315)
- 4-(2-(5,6,7,8-tetrahydro-5,5,8,8-tetramethyl-2-naphthalenyl)-1-propenyl)benzoic acid promotes the reaction [Tetradecanoylphorbol Acetate results in increased secretion of IL2 protein] (PMID 12421932)
- 4'-hydroxydiclofenac affects the reaction [[Ionomycin co-treated with Tetradecanoylphorbol Acetate] results in increased secretion of IL2 protein] (PMID 29777833)
- [4-nitroaniline co-treated with Ionomycin co-treated with Tetradecanoylphorbol Acetate] results in decreased expression of IL2 mRNA (PMID 29594315)
- [Acetaminophen co-treated with Ionomycin co-treated with Tetradecanoylphorbol Acetate] results in increased expression of IL2 mRNA (PMID 29594315)
- Alitretinoin promotes the reaction [Tetradecanoylphorbol Acetate results in increased secretion of IL2 protein] (PMID 12421932)
- [Aluminum Chloride co-treated with Ionomycin co-treated with Tetradecanoylphorbol Acetate] results in decreased expression of IL2 mRNA (PMID 29594315)
- Amiodarone inhibits the reaction [[Ionomycin co-treated with Tetradecanoylphorbol Acetate] results in increased expression of IL2 protein] (PMID 25073960)
- [Amphotericin B co-treated with Ionomycin co-treated with Tetradecanoylphorbol Acetate] results in decreased expression of IL2 mRNA (PMID 29594315)
- Aspirin inhibits the reaction [[Tetradecanoylphorbol Acetate co-treated with Ionomycin] results in increased secretion of IL2 protein] (PMID 15379866)
- bathocuproine sulfonate inhibits the reaction [pyrrolidine dithiocarbamic acid inhibits the reaction [[Tetradecanoylphorbol Acetate co-treated with Ionomycin] results in increased expression of IL2 mRNA]] (PMID 15477007)
- [Benzethonium co-treated with Ionomycin co-treated with Tetradecanoylphorbol Acetate] results in decreased expression of IL2 mRNA (PMID 29594315)
- bisphenol A affects the reaction [[Ionomycin co-treated with Tetradecanoylphorbol Acetate] results in increased secretion of IL2 protein] (PMID 29777833)
- [Chloroquine co-treated with Ionomycin co-treated with Tetradecanoylphorbol Acetate] results in decreased expression of IL2 mRNA (PMID 29594315)
- [Chlorpromazine co-treated with Ionomycin co-treated with Tetradecanoylphorbol Acetate] results in decreased expression of IL2 mRNA (PMID 29594315)
- ciglitazone inhibits the reaction [[Tetradecanoylphorbol Acetate co-treated with Calcium Ionophores] results in increased secretion of IL2 protein] (PMID 21511917)
- [Cisplatin co-treated with Ionomycin co-treated with Tetradecanoylphorbol Acetate] results in decreased expression of IL2 mRNA (PMID 29594315)
- [citral co-treated with Ionomycin co-treated with Tetradecanoylphorbol Acetate] results in decreased expression of IL2 mRNA (PMID 29594315)
- [cobaltous chloride co-treated with Ionomycin co-treated with Tetradecanoylphorbol Acetate] results in decreased expression of IL2 mRNA (PMID 29594315)
- [Colchicine co-treated with Ionomycin co-treated with Tetradecanoylphorbol Acetate] results in increased expression of IL2 mRNA (PMID 29594315)
- [Cyclosporine co-treated with Ionomycin co-treated with Tetradecanoylphorbol Acetate] results in decreased expression of IL2 mRNA (PMID 29594315)
- Cyclosporine inhibits the reaction [[Tetradecanoylphorbol Acetate co-treated with Calcimycin] results in increased expression of IL2 protein] (PMID 1371491)
- Cyclosporine inhibits the reaction [Tetradecanoylphorbol Acetate results in increased expression of IL2 mRNA] (PMID 24603311)
- [Dactinomycin co-treated with Ionomycin co-treated with Tetradecanoylphorbol Acetate] results in decreased expression of IL2 mRNA (PMID 29594315)
- [Dapsone co-treated with Ionomycin co-treated with Tetradecanoylphorbol Acetate] results in decreased expression of IL2 mRNA (PMID 29594315)
- [Dexamethasone co-treated with Ionomycin co-treated with Tetradecanoylphorbol Acetate] results in decreased expression of IL2 mRNA (PMID 29594315)
- Dexamethasone inhibits the reaction [Tetradecanoylphorbol Acetate results in increased expression of IL2 mRNA] (PMID 24603311)
